Category: Golgi apparatus;Primary cilium
Organism: Homo sapiens
Source: HPA subcellular, additional location

Members (4):
- GLIS3, LDLRAD1, TPD52, VPS37C